Candidate Homo sapiens genes, from OCR of the figure and alias matching: MMP9, CDH1, IL6, FN1, NOX4

Caption: EMP controls myofibroblast expansion. Shown is a schematic of the transition of the epithelial-mesenchymal trophic unit (EMTU) of the small airway. Under resting conditions, the small airway epithelium interacts with a thin sheath of subepithelial fibroblasts. In response to epithelial injury produced by respiratory viruses or aero-allergens, growth factors and matrix metalloproteinases released by injured epithelium trigger the subepithelial fibroblasts to acquire pro-fibrotic characteristics including expression of αSMA, FN1 and COL1 resulting in ECM expansion of the lamina reticularis of the airway.
Paper: The Hexosamine Biosynthetic Pathway Links Innate Inflammation With Epithelial-Mesenchymal Plasticity in Airway Remodeling. Allan R. Brasier, et al. Front Pharmacol. 2021;12:808735. PMC8727908, F8
Pathway figure: Hexosamine Biosynthetic Pathway Links Innate Inflammation With Epithelial-Mesenchymal Plasticity in Airway Remodeling
